3,4-dihydroxybenzoate biosynthesis in Pseudomonas aeruginosa (strain ATCC 15692 / DSM 22644 / CIP 104116 / JCM 14847 / LMG 12228 / 1C / PRS 101 / PAO1)

Class: Aromatic compound metabolism

Member: 3-dehydroshikimate dehydratase, gene quiC1 (PA0242), UniProt Q9I6P6, EC 4.2.1.118
  3-dehydroshikimate => 3,4-dihydroxybenzoate + H2O [RHEA:24848] PMID:27706847
  Cofactors: Co(2+), Ni(2+), Mg(2+), Mn(2+)
  Evidence for the pathway: experimental (PMID:27706847)
